A KEGG ortholog group

[Functional classification]
  KEGG Orthology (KO) > Not Included in Pathway or Brite > Unclassified: metabolism > Enzymes with EC numbers
  Enzymes > 1. Oxidoreductases > 1.17  Acting on CH or CH2 groups > 1.17.1  With NAD+ or NADP+ as acceptor > 1.17.1.11  formate dehydrogenase (NAD+, ferredoxin)

The ortholog described above: formate dehydrogenase (NAD+, ferredoxin) subunit
KEGG ortholog K22341
Symbol: fdhF2
EC: 1.17.1.11

[Cross-references]
  COG: COG3383

[References]
  Wang S et al. Clostridium acidurici electron-bifurcating formate dehydrogenase. Appl Environ Microbiol 79:6176-9 (2013) doi:10.1128/AEM.02015-13
